EC 1.1.1.27: L-lactate dehydrogenase (BRENDA) (part 6 of 11)
Reaction: (S)-lactate + NAD+ = pyruvate + NADH + H+

Protein in Weizmannia coagulans: ldh (W8CXQ9) [Jiang 2014]
Natural substrates and products in Weizmannia coagulans: (S)-lactate + NAD+ <=> pyruvate + NADH + H+ [Jiang 2014]; pyruvate + NADH + H+ <=> (S)-lactate + NAD+ [Jiang 2014]
Substrates and products in Weizmannia coagulans: 2-oxobutyrate + NADH + H+ -> 2-hydroxybutyrate + NAD+ (low activity) [Jiang 2014]; ethyl pyruvate + NADH + H+ -> ? + NAD+ [Jiang 2014]; methyl pyruvate + NADH + H+ -> ? + NAD+ [Jiang 2014]; L-nLDH shows higher specificity towards pyruvate esters, such as methyl pyruvate and ethyl pyruvate. Very poor activity with 4-methyl-2-oxovalerate [Jiang 2014]; phenylpyruvate + NADH + H+ -> L-phenyllactate + NAD+ (low activity) [Jiang 2014]
Cofactors in Weizmannia coagulans: NAD+ [Jiang 2014]; NADH [Jiang 2014]
Metals and ions in Weizmannia coagulans: Ba2+ (activates) [Jiang 2014]; Ca2+ (activates, most effective divalent metal ion) [Jiang 2014]; Mg2+ (activates) [Jiang 2014]; Mn2+ (activates) [Jiang 2014]; Ca2+, Ba2+, and Mg2+ ions are as effective as Mn2+ at pH 6.5 in enzyme activation [Jiang 2014]
Activators (+) in Weizmannia coagulans: D-fructose-1,6-bisphosphate (best at 4-9 mM) [Jiang 2014]; the enzyme also shows some activity in the absence of D-fructose-1,6-bisphosphate, with a pH optimum of pH 4.0 [Jiang 2014]
Inhibitors (-) in Weizmannia coagulans: Co2+ [Jiang 2014]; Cu2+ [Jiang 2014]; Ni2+ (strong inhibition) [Jiang 2014]; Zn2+ [Jiang 2014]
KM in Weizmannia coagulans: 1.91 mM for pyruvate (recombinant enzyme, pH 6.5, 55°C) [Jiang 2014]
Specific activity in Weizmannia coagulans: 351 µmol/min/mg (purified recombinant enzyme, pH 11.5, 55°C, lactate oxidation) [Jiang 2014]; 2323 µmol/min/mg (purified recombinant enzyme, pH 6.5, 55°C, pyruvate reduction) [Jiang 2014]
Function in Weizmannia coagulans: evolution (there are two types of L-nLDHs, non-allosteric L-nLDHs and allosteric L-nLDHs) [Jiang 2014]; metabolism (NAD-dependent L-lactate dehydrogenases (L-nLDHs) catalyze the last step of anaerobic glycosis, the reduction of pyruvate to L-lactate, concomitantly oxidizing NADH into NAD+) [Jiang 2014]; the key catalytic residues Arg109, Asp168, Arg171, and His 195, are conserved in Bacillus coagulans strain NL01 L-nLDH [Jiang 2014]; physiological function (the stereospecific L-LDH is a fructose 1,6-diphosphate-activated NAD-dependent lactate dehydrogenase, L-nLDH) [Jiang 2014]
Localisation in Weizmannia coagulans: cytoplasm [Jiang 2014]
Subunits in Weizmannia coagulans: x * 34000-36000, recombinant enzyme, SDS-PAGE [Jiang 2014]
pH optimum in Weizmannia coagulans: the enzyme also shows some activity in the absence of D-fructose-1,6-bisphosphate (FDP), with a pH optimum of pH 4.0. The addition of FDP results in a shift of pH optimum in pyruvate reduction, overview [Jiang 2014]; 6.5 (recombinant enzyme, pyruvate reduction) [Jiang 2014]; 11.5 (recombinant enzyme, lactate oxidation) [Jiang 2014]
pH range in Weizmannia coagulans: 4.5-9.5 (activity range, inactive at pH 4.0 and pH 10.0) [Jiang 2014]
Temperature optimum in Weizmannia coagulans: 55 °C (recombinant enzyme, pyruvate reduction and lactate oxidation) [Jiang 2014]
Thermal stability in Weizmannia coagulans: 50 °C (purified recombinant enzyme, half-time for inactivation is about 4 h and no residual activity is determined after 9 h, rapid loss of activity above) [Jiang 2014]
Cloning in Weizmannia coagulans: gene ldhL, DNA and amino acid sequence determination and analysis, recombinant expression of His6-tagged enzyme in Escherichia coli BL21(DE3) [Jiang 2014]
Purification in Weizmannia coagulans: recombinant His6-tagged enzyme from Escherichia coli BL21(DE3) by metal affinity chromatography dialysis, and ultrafiltration [Jiang 2014]
Application in Weizmannia coagulans: synthesis (L-nLDH is an efficient catalyst that can be used in the enantioselective reduction of alpha-keto acids to alpha-hydroxy acids) [Jiang 2014]
Names used in Weizmannia coagulans: L-nLDH [Jiang 2014]; ldhL [Jiang 2014]

Protein in Limosilactobacillus fermentum: studied in [Garvie 1980]; A0A2K9Y5T7 [Lu 2018]
Substrates and products in Limosilactobacillus fermentum: pyruvate + NADH + H+ -> (S)-lactate + NAD+ [Garvie 1980]; 2-oxobutyrate + NADH + H+ -> 2-hydroxybutyrate + NAD+ (11.5% of the activity with pyruvate) [Lu 2018]; 2-oxoglutarate + NADH + H+ -> 2-hydroxyglutarate + NAD+ (14.6% of the activity with pyruvate) [Lu 2018]; 3,4-dihydroxyphenylpyruvate + NADH + H+ -> L-3,4-dihydroxyphenyllactate + NAD+ (8.5% of the activity with pyruvate) [Lu 2018]; 4-hydroxyphenylpyruvate + NADH + H+ -> L-4-hydroxyphenyllactate + NAD+ (11.1% of the activity with pyruvate) [Lu 2018]; 4-methyl-2-oxopentanoate + NADH + H+ -> 2-hydroxy-4-methylpentanoate + NAD+ (25.9% of the activity with pyruvate) [Lu 2018]; benzoylformate + NADH + H+ -> L-hydroxy(phenyl)acetate + NAD+ (20.5% of the activity with pyruvate) [Lu 2018]; phenylpyruvate + NADH + H+ -> L-phenyllactate + NAD+ (47.4% of the activity with pyruvate) [Lu 2018]; pyruvate + NADPH + H+ -> L-lactate + NADP+ [Lu 2018]
Cofactors in Limosilactobacillus fermentum: NADH (coenzyme) [Garvie 1980]; NADH (NADH is 10fold preferred over NADPH) [Lu 2018]; NADPH (NADH is 10fold preferred over NADPH) [Lu 2018]
Metals and ions in Limosilactobacillus fermentum: K+ (6 h, 20% increase in activity) [Lu 2018]
Activators (+) in Limosilactobacillus fermentum: fructose 1,6-diphosphate (L-lactate dehydrogenase form which is not activated by fructose 1,6-diphosphate) [Garvie 1980]
Inhibitors (-) in Limosilactobacillus fermentum: Cu2+ (6 h, 60% decrease in activity) [Lu 2018]; Fe2+ (6 h, 70% decrease in activity) [Lu 2018]
KM in Limosilactobacillus fermentum: 0.123 mM for NADH (pH 6, 25°C) [Lu 2018]; 0.197 mM for NADPH (pH 6, 25°C) [Lu 2018]; 2.47 mM for pyruvate (pH 6, 25°C) [Lu 2018]; 11.37 mM for 3,4-Dihydroxyphenylpyruvate (pH 6, 25°C) [Lu 2018]
kcat in Limosilactobacillus fermentum: 0.293 s-1 for 3,4-Dihydroxyphenylpyruvate (pH 6, 25°C) [Lu 2018]; 10.37 s-1 for NADPH (pH 6, 25°C) [Lu 2018]; 12.45 s-1 for pyruvate (pH 6, 25°C) [Lu 2018]; 64.42 s-1 for NADH (pH 6, 25°C) [Lu 2018]
kcat/KM in Limosilactobacillus fermentum: 0.0258 mM-1 s-1 for 3,4-Dihydroxyphenylpyruvate (pH 6, 25°C) [Lu 2018]; 5.05 mM-1 s-1 for pyruvate (pH 6, 25°C) [Lu 2018]; 52.52 mM-1 s-1 for NADPH (pH 6, 25°C) [Lu 2018]; 521.9 mM-1 s-1 for NADH (pH 6, 25°C) [Lu 2018]
Specific activity in Limosilactobacillus fermentum: 16.48 µmol/min/mg (substrate 3,4-dihydroxyphenylpyruvate, pH 6, 25°C) [Lu 2018]; 144.8 µmol/min/mg (substrate pyruvate, pH 6, 25°C) [Lu 2018]
Subunits in Limosilactobacillus fermentum: x * 33650, calcuated from sequence [Lu 2018]
pH optimum in Limosilactobacillus fermentum: 6 [Lu 2018]
Temperature optimum in Limosilactobacillus fermentum: 25 °C [Lu 2018]
pH stability in Limosilactobacillus fermentum: 6 (stable) [Lu 2018]
Application in Limosilactobacillus fermentum: synthesis (coexpression of enzyme and glucose dehydrogenase gene in Escherichia coli efficiently reduces 3,4-dihydroxyphenylpyruvate to L-3,4-dihydroxyphenyllactate with 95.45% isolation yield) [Lu 2018]
Names used in Limosilactobacillus fermentum: L-Ldh0845 [Lu 2018]

Protein in Cupriavidus necator: studied in [Steinbuechel 1983]
Substrates and products in Cupriavidus necator: (S)-lactate + NAD+ <=> pyruvate + NADH + H+ [Steinbuechel 1983]; 2-oxobutyrate + NADH -> 2-hydroxybutyrate + NAD+ (107% of the activity with pyruvate) [Steinbuechel 1983]; 2-oxoglutarate + NADH + H+ -> 2-hydroxyglutarate + NAD+ (79.6% of the activity with pyruvate) [Steinbuechel 1983]; 2-oxopentanoate + NADH -> 2-hydroxypentanoate + NAD+ (125% of the activity with pyruvate) [Steinbuechel 1983]; 3-fluoropyruvate + NADH -> ? (33.6% of the activity with pyruvate) [Steinbuechel 1983]; 3-methyl-2-oxobutanoate + NADH -> 2-hydroxy-3-methylbutanoate + NAD+ (28.5% of the activity with pyruvate) [Steinbuechel 1983]; 3-methyl-2-oxopentanoate + NADH -> 2-hydroxy-3-methylpentanoate + NAD+ (5.3% of the activity with pyruvate) [Steinbuechel 1983]; 4-methyl-2-oxopentanoate + NADH -> 2-hydroxy-4-methylpentanoate + NAD+ (39% of the activity with pyruvate) [Steinbuechel 1983]; pyruvate + NADH + H+ <=> (S)-lactate + NAD+ [Steinbuechel 1983]
Cofactors in Cupriavidus necator: NAD+ (coenzyme) [Steinbuechel 1983]; NADH (coenzyme) [Steinbuechel 1983]
Activators (+) in Cupriavidus necator: fructose 1,6-diphosphate (not dependent on fructose 1,6-diphosphate) [Steinbuechel 1983]
Inhibitors (-) in Cupriavidus necator: 3-Fluoropyruvate [Steinbuechel 1983]; Ag+ [Steinbuechel 1983]; Cd2+ (partial) [Steinbuechel 1983]; Cu2+ [Steinbuechel 1983]; Hg2+ [Steinbuechel 1983]; NAD+ [Steinbuechel 1983]; Ni2+ (partial) [Steinbuechel 1983]; oxalate [Steinbuechel 1983]; oxaloacetate [Steinbuechel 1983]; oxamate [Steinbuechel 1983]; p-chloromercuribenzoate [Steinbuechel 1983]; phosphoenolpyruvate [Steinbuechel 1983]; Zn2+ [Steinbuechel 1983]
Specific activity in Cupriavidus necator: 824.6 µmol/min/mg [Steinbuechel 1983]
Subunits in Cupriavidus necator: dimer (2 * 37000, SDS-PAGE) [Steinbuechel 1983]
Molecular weight in Cupriavidus necator: 37000 Da (2 * 37000, SDS-PAGE) [Steinbuechel 1983]; 65000-67000 Da (gel filtration) [Steinbuechel 1983]
pH optimum in Cupriavidus necator: 7 (reduction of pyruvate) [Steinbuechel 1983]; 9.8 (oxidation of lactate) [Steinbuechel 1983]
pH range in Cupriavidus necator: 5.3-8 (pH 5.3: about 50% of maximal activity, pH 8.0: about 60% of maximal activity, reduction of pyruvate) [Steinbuechel 1983]; 8.5-10.7 (pH 8.5: about 60% of maximal activity, pH 10.7: about 70% of maximal activity, oxidation of lactate) [Steinbuechel 1983]
Temperature optimum in Cupriavidus necator: 42-45 °C [Steinbuechel 1983]
Storage in Cupriavidus necator: -20°C, stable for months [Steinbuechel 1983]; stabilized for storage at 4°C by addition of 0.2-1 M potassium chloride or 3.2 M ammonium sulfate [Steinbuechel 1983]

Protein in Anas platyrhynchos: epsilon-crystallin [Wu 1992, Chang 1991]
Reaction and mechanism in Anas platyrhynchos: (S)-lactate + NAD+ = pyruvate + NADH + H+ (mechanism) [Chang 1991]
Substrates and products in Anas platyrhynchos: in addition of lactate dehydrogenase activity, the epsilon-crystallin also possesses the enzymatic activity of malate dehydrogenase [Wu 1992]; (S)-lactate + 3-acetylpyridine adenine dinucleotide <=> pyruvate + reduced 3-acetylpyridine adenine dinucleotide [Chang 1991]; (S)-lactate + epsilon-NAD+ <=> pyruvate + epsilon-NADH + H+ [Chang 1991]; (S)-lactate + nicotinamide hypoxanthine dinucleotide <=> pyruvate + reduced nicotinamide hypoxanthine dinucleotide [Chang 1991]; 3-fluoropyruvate + NADH -> ? [Chang 1991]; bromopyruvate + NADH -> 3-bromo-2-hydroxypropanoate + NAD+ [Chang 1991]; pyruvate + NADH + H+ <=> (S)-lactate + NAD+ [Chang 1991]; pyruvate ethyl ester + NADH -> 2-hydroxypropanoate ethyl ester [Chang 1991]; pyruvate methyl ester + NADH -> 2-hydroxypropanoate methyl ester [Chang 1991]
Cofactors in Anas platyrhynchos: 3-acetylpyridine adenine dinucleotide (alternative coenzyme) [Chang 1991]; nicotinamide hypoxanthine dinucleotide (alternative coenzyme) [Chang 1991]; thio-NAD+ (alternative coenzyme) [Chang 1991]
Inhibitors (-) in Anas platyrhynchos: 3-Aminopyridine adenine dinucleotide (competitive versus NAD+ and noncompetitive versus L-lactate) [Chang 1991]; Alpha-NAD+ (noncompetitive inhibitor versus beta-NAD+) [Chang 1991]; D-lactate (dead-end inhibitor, competitive inhibitor versus L-lactate) [Chang 1991]; L-lactate (substrate inhibition is uncompetitive) [Chang 1991]; nicotinic acid adenine dinucleotide (competitive versus NAD+ and noncompetitive versus L-lactate) [Chang 1991]; oxamate (dead-end inhibitor, competitive inhibitor versus pyruvate) [Chang 1991]; pyruvate (substrate inhibition is uncompetitive) [Chang 1991]; Tartronate (dead-end inhibitor, competitive inhibitor versus L-lactate) [Chang 1991]; Thionicotinamide adenine dinucleotide (competitive versus NAD+ and noncompetitive versus L-lactate) [Chang 1991]
kcat in Anas platyrhynchos: 0.7 s-1 for epsilon-NAD+ [Chang 1991]; 1.1 s-1 for nicotinamide hypoxanthine dinucleotide [Chang 1991]; 1.4 s-1 for 3-acetylpyridine adenine dinucleotide [Chang 1991]; 5.3 s-1 for epsilon-NAD+ [Chang 1991]; 5.5 s-1 for nicotinamide hypoxanthine dinucleotide [Chang 1991]; 6.2 s-1 for epsilon-NAD+ (enzyme from heart) [Chang 1991]; 6.9 s-1 for NAD+ [Chang 1991]; 18.8 s-1 for nicotinamide hypoxanthine dinucleotide (enzyme from heart) [Chang 1991]; 176 s-1 for pyruvate ethyl ester [Chang 1991]; 204 s-1 for pyruvate [Chang 1991]; 227 s-1 for pyruvate methyl ester [Chang 1991]; 269 s-1 for Bromopyruvate [Chang 1991]

Protein in Solanum tuberosum: studied in [Davies 1972, Paventi 2007]
Natural substrates and products in Solanum tuberosum: (S)-lactate + NAD+ <=> pyruvate + NADH + H+ (mitochondrial metabolism of L-lactate plays a role in the response of potato to hypoxic stress) [Paventi 2007]; exogenous L-lactate enters mitochondria by a proton-compensated process, is converted to pyruvate, which is exported to the cytoplasm via a non-energy-competent L-lactate-pyruvate shuttle, overview [Paventi 2007]
Substrates and products in Solanum tuberosum: 2-oxobutyrate + NADH -> 2-hydroxybutyrate + NAD+ [Davies 1972]; glyoxylate + NADH -> glycolate + NAD+ [Davies 1972]; hydroxypyruvate + NADPH + H+ -> 2,3-dihydroxypropanoate + NADP+ [Davies 1972]; pyruvate + NADH + H+ -> (S)-lactate + NAD+ [Davies 1972]; pyruvate + NADPH + H+ -> (S)-lactate + NADP+ [Davies 1972]; (S)-lactate + NAD+ <=> pyruvate + NADH + H+ [Paventi 2007]
Cofactors in Solanum tuberosum: NADH (coenzyme) [Davies 1972]; NADPH (coenzyme) [Davies 1972]; NAD+ [Paventi 2007]; NADH [Paventi 2007]
Activators (+) in Solanum tuberosum: 2-glycerophosphate (activation) [Davies 1972]; 3-phosphoglycerate (activation) [Davies 1972]
Inhibitors (-) in Solanum tuberosum: ADP [Davies 1972]; ATP (at neutral or alkaline pH ATP behaves as a weak competitive inhibitor, potent inhibitor at acid pH values) [Davies 1972]; GTP [Davies 1972]; NAD+ (product inhibition) [Davies 1972]; NADH (competitive with respect to NAD+) [Davies 1972]; oxalate [Davies 1972]; phosphoenolpyruvate [Davies 1972]; oxamate [Paventi 2007]
KM in Solanum tuberosum: 0.2 mM for pyruvate [Davies 1972]; 8 mM for Hydroxypyruvate [Davies 1972]; 25 mM for glyoxylate [Davies 1972]; 77 mM for 2-oxobutanoate [Davies 1972]; kinetics analysis [Paventi 2007]
Specific activity in Solanum tuberosum: 18.5 µmol/min/mg [Davies 1972]
Localisation in Solanum tuberosum: mitochondrion (LDH is present in the inner mitochondrial compartments) [Paventi 2007]
Source tissue in Solanum tuberosum: tuber [Davies 1972, Paventi 2007]
pH optimum in Solanum tuberosum: 6.5 (reduction of oxo acids with NADH or NADPH) [Davies 1972]
Temperature optimum in Solanum tuberosum: 25 °C (in vivo assay at) [Paventi 2007]

Protein in Bacillus subtilis: studied in [Garvie 1980, Zhang 2012]; gene ldh [Romero 2007]
Natural substrates and products in Bacillus subtilis: (S)-lactate + NAD(P)+ <=> pyruvate + NAD(P)H + H+ [Romero 2007]; Bacillus subtilis fermentation pathways, overview [Romero 2007]; (S)-lactate + NAD+ <=> pyruvate + NADH + H+ [Zhang 2012]
Substrates and products in Bacillus subtilis: pyruvate + NADH + H+ -> (S)-lactate + NAD+ [Garvie 1980]; the enzyme also utilizes NADP(H) [Romero 2007]
Cofactors in Bacillus subtilis: NADH (coenzyme) [Garvie 1980]; the enzyme also utilizes both NAD(H) and NADP(H) [Romero 2007]; NAD+ [Romero 2007, Zhang 2012]; NADH [Romero 2007, Zhang 2012]; NADP+ [Romero 2007]; NADPH [Romero 2007]
Activators (+) in Bacillus subtilis: fructose 1,6-diphosphate (L-lactate dehydrogenase form which is not activated by fructose 1,6-diphosphate) [Garvie 1980]
Inhibitors (-) in Bacillus subtilis: Ag+ [Garvie 1980]; Lactate analogs [Garvie 1980]; oxaloacetate [Garvie 1980]; p-chloromercuribenzoate [Garvie 1980]
KM in Bacillus subtilis: 0.9 mM for NAD+ [Garvie 1980]; 30 mM for (S)-lactate [Garvie 1980]
Specific activity in Bacillus subtilis: cofactor specificity in different strains [Romero 2007]
Function in Bacillus subtilis: metabolism (L-lactate dehydrogenase is an important enzyme involved in the last step of glycolysis that catalyzes the reversible conversion of pyruvate to L-lactate with the simultaneous oxidation of NADH to NAD+) [Zhang 2012]
Variants in Bacillus subtilis: construct an ethanologenic Bacillus subtilis strain, the ldh gene is disrupted in strain WB700 by chromosomal insertion of the Zymomonas mobilis pyruvate decarboxylase gene pdc and the alcohol dehydrogenase II gene adhB under the control of the ldh native promoter leading to production of etahnol and butanediol by the recombinant strain. But cell growth and glucose consumption rates in strain BS35 are reduced by 70 and 65%, respectively, in comparison to the progenitor strain. To eliminate butanediol production, the acetolactate synthase gene alsS is inactivated resulting in BS36, additional expression of transhydrogenase encoded by gene udhA from Escherichia coli allows a partial recovery of the cell growth rate and an early onset of ethanol production resulting in strain BS37, overview [Romero 2007]; H171C (site-directed mutagenesis) [Zhang 2012]
pH optimum in Bacillus subtilis: 6 (reduction of pyruvate) [Garvie 1980]; 7.2 (oxidation of lactate) [Garvie 1980]
Crystal structure in Bacillus subtilis: purified His-tagged wild-type and mutant H171C enzymes, hanging drop vapor diffusion method, 0.002 ml of 10 mg/ml protein in 20 mM Tris-HCl, pH 8.5, with 1 mM fructose 1,6-bisphosphate and NAD+, is mixed with 0.002 ml of reservoir solution containing 16% w/v PEG MME 2000, 0.06 M sodium/potassium phosphate, 1.8% v/v glycerol pH 5.5, or 14% w/v PEG 4000, 0.1 M sodium/potassium phosphate, 2% v/v glycerol, pH 7.0, equilibration against 1 ml reservoir solution, X-ray diffraction structure determinaation and analysis at 2.2-2.5 A resolution [Zhang 2012]
Cloning in Bacillus subtilis: gene ldh [Romero 2007]; expression of His-tagged wild-type and mutant enzymes in Escherichia coli strain BL21 (DE3) [Zhang 2012]
Purification in Bacillus subtilis: recombinant His-tagged wild-type and mutant enzymes from Escherichia coli strain BL21 (DE3) by nickel affinity and anion exchange chromatography [Zhang 2012]
Names used in Bacillus subtilis: lactate dehydrogenase [Romero 2007]; LDH [Romero 2007, Zhang 2012]

Protein in Mus musculus: studied in [Lee 1982, Koiri 2008, Young 2020]
Natural substrates and products in Mus musculus: (S)-lactate + NAD+ <=> pyruvate + NADH + H+ [Koiri 2008]; LDH is critically implicated in tumor growth [Koiri 2008]
Substrates and products in Mus musculus: (S)-lactate + NAD+ <=> pyruvate + NADH + H+ [Lee 1982]; pyruvate + NADH + H+ <=> (S)-lactate + NAD+ [Lee 1982]
Cofactors in Mus musculus: NAD+ (coenzyme) [Lee 1982]; NADH (coenzyme) [Lee 1982]; NAD+ [Koiri 2008]; NADH [Koiri 2008]
Inhibitors (-) in Mus musculus: Cu[Ac]2[2,2'-bipyridine] (analysis of interaction with the LDH isozymes and their modulation, significantly inhibits LDH in liver, kidney, heart, spleen, brain and skeletal muscle tissues, overview) [Koiri 2008]; Zn[Ac]2[2,2'-bipyridine] (analysis of interaction with the LDH isozymes and their modulation, significantly inhibits LDH in liver, kidney, and heart, but not in spleen, brain and skeletal muscle tissues, overview) [Koiri 2008]; GSK 2837808A [Young 2020]; Sodium oxamate [Young 2020]
Specific activity in Mus musculus: 80 µmol/min/mg (isoenzyme X) [Lee 1982]
Function in Mus musculus: physiological function lactate can fuel the bioenergetics of heart, muscle, and liver mitochondria. Lactate is just as effective as pyruvate at stimulating mitochondrial coupling efficiency. Inclusion of LDH and pyruvate dehydrogenase inhibitors abolishes respiration in mitochondria energized with lactate. Lactate also fueled mitochondrial ROS generation and is just as effective as pyruvate at stimulating H2O2 production. Lactate-induced ROS production is inhibited by both LDH and PDH inhibitors [Young 2020]
Localisation in Mus musculus: mitochondrion (LDH-A) [Koiri 2008]; mitochondrion [Young 2020]
Source tissue in Mus musculus: testis [Lee 1982]; carcinoma cell (differential expressions of LDH isozymes in different types of tumors) [Koiri 2008]; heart (H-type isozyme) [Koiri 2008]; kidney [Koiri 2008]; liver [Koiri 2008, Young 2020]; muscle (M-type isozyme) [Koiri 2008]; heart [Young 2020]; muscle [Young 2020]
pH optimum in Mus musculus: 7.4 (assay at) [Koiri 2008]
Temperature optimum in Mus musculus: 25 °C (assay at) [Koiri 2008]
Purification in Mus musculus: isoenzyme A4, B4 and X [Lee 1982]
Application in Mus musculus: drug development (LDH is critically implicated in tumor growth and therefore considered to be an important target protein for antitumor metal complexes) [Koiri 2008]
Names used in Mus musculus: LDH [Koiri 2008]; LDH-A [Koiri 2008]

Protein in Lactobacillus helveticus: studied in [Garvie 1980, Savijoki 1997]; gene ldhL [Ilmen 2007]
Natural substrates and products in Lactobacillus helveticus: (S)-lactate + NAD+ <=> pyruvate + NADH + H+ [Ilmen 2007]
Substrates and products in Lactobacillus helveticus: pyruvate + NADH + H+ -> (S)-lactate + NAD+ [Garvie 1980, Savijoki 1997]; 2-oxobutyrate + NADH -> 2-hydroxybutyrate + NAD+ (3% of the activity with pyruvate) [Savijoki 1997]; phenylpyruvate + NADH -> 2-hydroxy-3-phenylpropanoate + NAD+ (28% of the activity with pyruvate) [Savijoki 1997]
Cofactors in Lactobacillus helveticus: NADH (coenzyme) [Garvie 1980, Savijoki 1997]; NAD+ [Ilmen 2007]; NADH [Ilmen 2007]
Metals and ions in Lactobacillus helveticus: Ca2+ (1 mM, almost 2fold stimulation) [Savijoki 1997]; Zn2+ (1 mM, almost 2fold stimulation) [Savijoki 1997]
Activators (+) in Lactobacillus helveticus: fructose 1,6-diphosphate (L-lactate dehydrogenase form which is not activated by fructose 1,6-diphosphate) [Garvie 1980]
Inhibitors (-) in Lactobacillus helveticus: Cd2+ [Garvie 1980]; Cu2+ [Garvie 1980]; p-hydroxymercuribenzoate [Garvie 1980, Savijoki 1997]; Cd2+ (0.1 mM and 1.0 mM, weak inhibition) [Savijoki 1997]; Co2+ (0.1 mM and 1.0 mM, weak inhibition) [Savijoki 1997]; Cu2+ (0.1 mM and 1.0 mM, weak inhibition) [Savijoki 1997]; HEPES buffer [Savijoki 1997]; MES buffer [Savijoki 1997]; Tris-HCl [Savijoki 1997]
KM in Lactobacillus helveticus: 0.25 mM for pyruvate [Savijoki 1997]
kcat in Lactobacillus helveticus: 643 s-1 for pyruvate [Savijoki 1997]
Specific activity in Lactobacillus helveticus: 2119 µmol/min/mg (recombinant enzyme) [Savijoki 1997]
Variants in Lactobacillus helveticus: construction of a Pichia stipitis strain CBS6054, that expresses the LDH from Lactobacillus helveticus under the control of the Pichia stipitis fermentative ADH1 promoter, the mutant yeast uses xylose, glucose, or a mixture of the two sugars as the carbon source for lactate production, LDH competes efficiently with the ethanol pathway for pyruvate, overview [Ilmen 2007]
Molecular weight in Lactobacillus helveticus: 125000-138000 Da (gel filtration) [Savijoki 1997]
pH optimum in Lactobacillus helveticus: 5 [Savijoki 1997]
Thermal stability in Lactobacillus helveticus: 50 °C (10 min, 90% loss of activity) [Savijoki 1997]
Cloning in Lactobacillus helveticus: expression in Pichia stipidis strain CBS6054, subcloning in Escherichia coli strain DH5alpha [Ilmen 2007]
Application in Lactobacillus helveticus: synthesis (development of yeast-based bioprocesses to produce lactate from lignocellulosic raw material) [Ilmen 2007]

Protein in Staphylococcus epidermidis: studied in [Garvie 1980, Goetz 1978]; ATCC 14990 [Goetz 1975]; ldh (Q8CMZ0) [Lee 2017]
Substrates and products in Staphylococcus epidermidis: fructose 1,6-diphosphate activated enzymes are virtually nonreversible, enzymes which do not require fructose 1,6-diphosphate catalyze reversible reactions [Garvie 1980]; pyruvate + NADH + H+ -> (S)-lactate + NAD+ [Garvie 1980]; (S)-lactate + NAD+ <=> pyruvate + NADH + H+ (poor reaction) [Goetz 1975]; pyruvate + NADH + H+ <=> (S)-lactate + NAD+ [Goetz 1975]; pyruvate + NADH + H+ => (S)-lactate + NAD+ [Goetz 1978]
Cofactors in Staphylococcus epidermidis: NADH (coenzyme) [Garvie 1980, Goetz 1975, Goetz 1978]; NAD+ (coenzyme) [Goetz 1975]
Activators (+) in Staphylococcus epidermidis: fructose 1,6-diphosphate (L-lactate dehydrogenase form which is activated by fructose 1,6-diphosphate) [Garvie 1980, Goetz 1975, Goetz 1978]; fructose 1,6-diphosphate (concentration required for 50% maximal activity is about 0.15 mM) [Goetz 1975]
Inhibitors (-) in Staphylococcus epidermidis: ADP [Garvie 1980]; ATP [Garvie 1980, Goetz 1975]; oxamate [Garvie 1980, Goetz 1975]; ADP (competitive with NADH) [Goetz 1975]; AMP [Goetz 1975]; GTP [Goetz 1975]
Specific activity in Staphylococcus epidermidis: 2220 µmol/min/mg [Goetz 1975]
Subunits in Staphylococcus epidermidis: tetramer (4 * 36000, SDS-PAGE) [Goetz 1975, Goetz 1978]
Molecular weight in Staphylococcus epidermidis: 36000 Da (4 * 36000, SDS-PAGE) [Goetz 1975, Goetz 1978]; 130000 Da (sucrose density gradient centrifugation) [Goetz 1975]; 130000 Da (tetramer, sucrose density gradient centrifugation in presence of fructose 1,6-diphosphate and NADH) [Goetz 1978]
pH optimum in Staphylococcus epidermidis: 5.6 (reduction of pyruvate) [Garvie 1980, Goetz 1975]
pH range in Staphylococcus epidermidis: 5.2-7.2 (pH 5.2: about 35% of maximal activity, pH 7.2: about 50% of maximal activity) [Goetz 1975]
Temperature optimum in Staphylococcus epidermidis: 39 °C [Goetz 1975]
pH stability in Staphylococcus epidermidis: 6.5 (highest stability at) [Goetz 1975]
Thermal stability in Staphylococcus epidermidis: 50 °C (2 min, 6% loss of activity in presence of fructose 1,6-diphosphate, NADH and pyruvate, complete loss of activity without protectant) [Goetz 1975]
Stability in Staphylococcus epidermidis: fructose-1,6-diphosphate is necessary to stabilize the tetrameric enzyme form [Goetz 1978]
Application in Staphylococcus epidermidis: synthesis (engineering of Kluyveromyces marxianus to express and coexpress various heterologous LDH enzymes for L-lactic acid production. LDH enzymes originating from Staphylococcus epidermidis (SeLDH, optimal at pH 5.6), Lactobacillus acidophilus (LaLDH, optimal at pH 5.3), and Bos taurus (BtLDH, optimal at pH 9.8) are functionally expressed individually and in combination. A strain coexpressing SeLDH and LaLDH produces 16.0 g/l L-lactic acid, whereas the strains expressing those enzymes individually produces only 8.4 and 6.8 g/l, respectively. This coexpressing strain produces 24.0 g/l L-lactic acid with a yield of 0.48 g/g glucose in the presence of CaCO3) [Lee 2017]

Protein in Faxonius virilis: studied in [Green 2016]
Natural substrates and products in Faxonius virilis: (S)-lactate + NAD+ <=> pyruvate + NADH + H+ [Green 2016]; pyruvate + NADH + H+ <=> (S)-lactate + NAD+ [Green 2016]
Cofactors in Faxonius virilis: NAD+ [Green 2016]; NADH [Green 2016]
Inhibitors (-) in Faxonius virilis: pyruvate (low substrate inhibition) [Green 2016]
IC50 in Faxonius virilis: 20.4 mM for pyruvate (anoxic enzyme, pH 7.2, 25°C) [Green 2016]; 30.3 mM for pyruvate (aerobic control enzyme, pH 7.2, 25°C) [Green 2016]
KM in Faxonius virilis: Vmax in the pyruvate-reducing direction is significantly higher for the enzyme from anoxic crayfish whereas in the lactate-oxidizing direction the Vmax is significantly higher for the aerobic control enzyme [Green 2016]; 0.123 mM for pyruvate (aerobic control enzyme, pH 6.7, 25°C) [Green 2016]; 0.19 mM for pyruvate (anoxic enzyme, pH 6.7, 25°C) [Green 2016]; 0.353 mM for pyruvate (anoxic enzyme, pH 7.2, 25°C) [Green 2016]; 0.36 mM for pyruvate (aerobic control enzyme, pH 7.2, 25°C) [Green 2016]; 1.96 mM for NAD+ (anoxic enzyme, pH 8.5, 25°C) [Green 2016]; 2.18 mM for NAD+ (aerobic control enzyme, pH 8.5, 25°C) [Green 2016]; 22 mM for (S)-lactate (anoxic enzyme, pH 6.7, 25°C) [Green 2016]; 32.9 mM for (S)-lactate (aerobic control enzyme, pH 8.5, 25°C) [Green 2016]; 34.2 mM for (S)-lactate (anoxic enzyme, pH 8.5, 25°C) [Green 2016]
Specific activity in Faxonius virilis: 7.35 µmol/min/mg (purified native aerobic control enzyme, pH 7.2, 25°C, pyruvate reduction) [Green 2016]; 15.8 µmol/min/mg (purified native anoxic enzyme, pH 7.2, 25°C, pyruvate reduction) [Green 2016]
Function in Faxonius virilis: physiological function (lactate dehydrogenase is the terminal enzyme of anaerobic glycolysis, and has a crucial role in sustaining ATP production by glycolysis during periods of anoxia via regenerating NAD+ through the production of lactate. Anoxia-induced modifications of crayfish muscle LDH may contribute significantly to modulating enzyme function under anoxic conditions) [Green 2016]
Source tissue in Faxonius virilis: tail muscle [Green 2016]
Post-translational modification in Faxonius virilis: phosphoprotein (purified LDH from aerobic control crayfish shows significantly higher amounts of serine/threonine phosphorylation than does the anoxic enzyme form) [Green 2016]
pH optimum in Faxonius virilis: 7.2 (assay at, pyruvate reduction) [Green 2016]; 8.5 (assay at, (S)-lactate oxidation) [Green 2016]
Temperature optimum in Faxonius virilis: 25 °C (assay at) [Green 2016]
Thermal stability in Faxonius virilis: the enzyme from aerobic control muscle has a significantly higher melting temperature (greater thermal stability) compared to the anoxic enzyme form, suggesting that there is a structural difference between the two enzyme forms. Both anoxic and control LDH are most thermally stable around pH 7.6 although the difference in TM between pH 7.3 and pH 7.6 is not significant for the anoxic LDH [Green 2016]
Purification in Faxonius virilis: native enzyme to homogeneity from tail muscle of both aerobic control and anoxic crayfish 26.5fold and 69.4fold, respectively, by anion exchange chromatography and two steps of affinity chromatography [Green 2016]
Names used in Faxonius virilis: lactate dehydrogenase [Green 2016]; LDH [Green 2016]

References:
[Garvie 1980] Garvie, E.I. Bacterial lactate dehydrogenases (1980), Microbiol. Rev., 44, 106-139.
[Goetz 1975] Goetz, F.; Schleifer, K.H. Purification and properties of a fructose-1,6-diphosphate activated L-lactate dehydrogenase from Staphylococcus epidermidis (1975), Arch. Microbiol., 105, 303-312.
[Lee 1982] Lee, C.Y.; Yuan, J.H.; Goldberg, E. Lactate dehydrogenase isozymes from mouse (1982), Methods Enzymol., 89, 351-358.
[Steinbuechel 1983] Steinbuechel, A.; Schlegel, H.G. NAD-linked L(+)-lactate dehydrogenase from the strict aerobe Alcaligenes eutrophus. 1. Purification and properties (1983), Eur. J. Biochem., 130, 321-328.
[Davies 1972] Davies, D.D.; Davies, S. Purification and properties of L(+)-lactate dehydrogenase from potato tubers (1972), Biochem. J., 129, 831-839.
[Goetz 1978] Goetz, F.; Schleifer, K.H. Biochemical properties and the physiological role of the fructose-1,6-bisphosphate activated L-lactate dehydrogenase from Staphylococcus epidermidis (1978), Eur. J. Biochem., 90, 555-561.
[Wu 1992] Wu, C.Y.; Chen, S.T.; Chiou, S.H.; Wang, K.T. Kinetic analysis of duck epsilon-crystallin with L-lactate dehydrogenase activity: determination of kinetic constants and comparison of substrate specificity (1992), Biochem. Biophys. Res. Commun., 186, 874-880.
[Savijoki 1997] Savijoki, K.; Palva, A. Molecular genetic characterization of the L-lactate dehydrogenase gene (ldhL) of Lactobacillus helveticus and biochemical characterization of the enzyme (1997), Appl. Environ. Microbiol., 63, 2850-2856.
[Chang 1991] Chang, G.G.; Huang, S.M.; Chiou, S.H. Kinetic mechanism of the endogenous lactate dehydrogenase activity of duck epsilon-crystallin (1991), Arch. Biochem. Biophys., 284, 285-291.
[Ilmen 2007] Ilmen, M.; Koivuranta, K.; Ruohonen, L.; Suominen, P.; Penttila, M. Efficient production of L-lactic acid from xylose by Pichia stipitis (2007), Appl. Environ. Microbiol., 73, 117-123.
[Romero 2007] Romero, S.; Merino, E.; Bolivar, F.; Gosset, G.; Martinez, A. Metabolic engineering of Bacillus subtilis for ethanol production: lactate dehydrogenase plays a key role in fermentative metabolism (2007), Appl. Environ. Microbiol., 73, 5190-5198.
[Koiri 2008] Koiri, R.K.; Trigun, S.K.; Dubey, S.K.; Singh, S.; Mishra, L. Metal Cu(II) and Zn(II) bipyridyls as inhibitors of lactate dehydrogenase (2008), Biometals, 21, 117-126.
[Paventi 2007] Paventi, G.; Pizzuto, R.; Chieppa, G.; Passarella, S. L-Lactate metabolism in potato tuber mitochondria (2007), FEBS J., 274, 1459-1469.
[Zhang 2012] Zhang, Y.; Gao, X. Expression, purification, crystallization and preliminary X-ray crystallographic analysis of L-lactate dehydrogenase and its H171C mutant from Bacillus subtilis (2012), Acta Crystallogr. Sect. F, 68, 63-65.
[Green 2016] Green, S.R.; Storey, K.B. Regulation of crayfish, Orconectes virilis, tail muscle lactate dehydrogenase (LDH) in response to anoxic conditions is associated with alterations in phosphorylation patterns (2016), Comp. Biochem. Physiol. B, 202, 67-74.
[Jiang 2014] Jiang, T.; Xu, Y.; Sun, X.; Zheng, Z.; Ouyang, J. Kinetic characterization of recombinant Bacillus coagulans FDP-activated L-lactate dehydrogenase expressed in Escherichia coli and its substrate specificity (2014), Protein Expr. Purif., 95, 219-225.
[Lee 2017] Lee, J.; In, J.; Park, J.; Shin, J.; Park, J.; Sung, B.; Sohn, J.; Seo, J.; Park, J.; Kim, S.; Kweon, D. Co-expression of two heterologous lactate dehydrogenases genes in Kluyveromyces marxianus for L-lactic acid production (2017), J. Biotechnol., 241, 81-86 .
[Lu 2018] Lu, H.; Bai, Y.; Fan, T.; Zhao, Y.; Zheng, X.; Cai, Y. Identification of a L-Lactate dehydrogenase with 3,4-dihydroxyphenylpyruvic reduction activity for L-danshensu production (2018), Process Biochem., 72, 119-123 .
[Young 2020] Young, A.; Oldford, C.; Mailloux, R.J. Lactate dehydrogenase supports lactate oxidation in mitochondria isolated from different mouse tissues (2020), Redox Biol., 28, 101339 .